Organism: Aeromonas hydrophila subsp. hydrophila (strain ATCC 7966 / DSM 30187 / BCRC 13018 / CCUG 14551 / JCM 1027 / KCTC 2358 / NCIMB 9240 / NCTC 8049)

Member: N-acetylmuramic acid 6-phosphate etherase, gene murQ (AHA_0413), UniProt A0KFC0, EC 4.2.1.126
  N-acetyl-D-muramate 6-phosphate + H2O = N-acetyl-D-glucosamine 6-phosphate + (R)-lactate [RHEA:26410]
  Evidence for the pathway: by sequence model

Pathway: 1,6-anhydro-N-acetylmuramate degradation (amino-sugar metabolism) in Aeromonas hydrophila subsp. hydrophila (strain ATCC 7966 / DSM 30187 / BCRC 13018 / CCUG 14551 / JCM 1027 / KCTC 2358 / NCIMB 9240 / NCTC 8049).
